# Cttn (cortactin)

Organism: Mus musculus
Source: PhosphoSitePlus regulatory sites

Modified sites with a known effect (23):
- T24 phosphorylation: GGADDWEtDPDFVND | function: molecular association, regulation | process: carcinogenesis, induced | protein binding: ARPC2 (disrupted) | note: increased invadopodia activity | PMID 30610108
- K107 acetylation: VGHEYQSkLSKHCSQ | domain HS1_rep | function: molecular association, regulation; acetylation; intracellular localization | protein binding: DIP2A (induced) | note: DIP2A regulates spine morphology and synaptic transmission through acetylation of cortactin; Interaction of DIP2A-cortactin is required for acetylated cortactin;  acetylation mimetic cortactin rescues the repetitive behaviors in Dip2a KO mice;  acetylation alleviated abnormal PSD95 clustering at the spine head in DIP2A KO neurons | PMID 31600191
- S113 phosphorylation: SKLSKHCsQVDSVRG | domain HS1_rep | function: molecular association, regulation | protein binding: ACTA1 (disrupted) | note: co-sedimentation assays with f-actin | PMID 16854367
- K152 acetylation: TEKHASQkDYSSGFG | domain HS1_rep | function: molecular association, regulation; acetylation; intracellular localization | protein binding: DIP2A (induced) | note: DIP2A regulates spine morphology and synaptic transmission through acetylation of cortactin; Interaction of DIP2A-cortactin is required for acetylated cortactin;  acetylation mimetic cortactin rescues the repetitive behaviors in Dip2a KO mice;  acetylation alleviated abnormal PSD95 clustering at the spine head in DIP2A KO neurons | PMID 31600191
- K171 acetylation: VQADRVDkSAVGFDY | domain HS1_rep | function: molecular association, regulation; acetylation; intracellular localization | protein binding: DIP2A (induced) | note: DIP2A regulates spine morphology and synaptic transmission through acetylation of cortactin; Interaction of DIP2A-cortactin is required for acetylated cortactin;  acetylation mimetic cortactin rescues the repetitive behaviors in Dip2a KO mice;  acetylation alleviated abnormal PSD95 clustering at the spine head in DIP2A KO neurons | PMID 31600191
- K181 acetylation: VGFDYQGkTEKHESQ | domain HS1_rep | function: molecular association, regulation; acetylation; intracellular localization | protein binding: DIP2A (induced) | note: DIP2A regulates spine morphology and synaptic transmission through acetylation of cortactin; Interaction of DIP2A-cortactin is required for acetylated cortactin;  acetylation mimetic cortactin rescues the repetitive behaviors in Dip2a KO mice;  acetylation alleviated abnormal PSD95 clustering at the spine head in DIP2A KO neurons | PMID 31600191
- K193 acetylation: ESQKDYSkGFGGKYG | function: molecular association, regulation; acetylation; intracellular localization | protein binding: DIP2A (induced) | note: DIP2A regulates spine morphology and synaptic transmission through acetylation of cortactin; Interaction of DIP2A-cortactin is required for acetylated cortactin;  acetylation mimetic cortactin rescues the repetitive behaviors in Dip2a KO mice;  acetylation alleviated abnormal PSD95 clustering at the spine head in DIP2A KO neurons | PMID 31600191
- K235 acetylation: YVKGFGGkFGVQTDR | domain HS1_rep | function: molecular association, regulation; acetylation; intracellular localization | protein binding: DIP2A (induced) | note: DIP2A regulates spine morphology and synaptic transmission through acetylation of cortactin; Interaction of DIP2A-cortactin is required for acetylated cortactin;  acetylation mimetic cortactin rescues the repetitive behaviors in Dip2a KO mice;  acetylation alleviated abnormal PSD95 clustering at the spine head in DIP2A KO neurons | PMID 31600191
- K309 acetylation: YAKGFGGkYGVQKDR | domain HS1_rep | function: molecular association, regulation; acetylation; intracellular localization | protein binding: DIP2A (induced) | note: DIP2A regulates spine morphology and synaptic transmission through acetylation of cortactin; Interaction of DIP2A-cortactin is required for acetylated cortactin;  acetylation mimetic cortactin rescues the repetitive behaviors in Dip2a KO mice;  acetylation alleviated abnormal PSD95 clustering at the spine head in DIP2A KO neurons | PMID 31600191
- K314 acetylation: GGKYGVQkDRMDKNA | domain HS1_rep | function: molecular association, regulation; acetylation; intracellular localization | protein binding: DIP2A (induced) | note: DIP2A regulates spine morphology and synaptic transmission through acetylation of cortactin; Interaction of DIP2A-cortactin is required for acetylated cortactin;  acetylation mimetic cortactin rescues the repetitive behaviors in Dip2a KO mice;  acetylation alleviated abnormal PSD95 clustering at the spine head in DIP2A KO neurons | PMID 31600191
- Y334 phosphorylation: VVQVPSAyQKTVPIE | process: cell cycle regulation; cell motility, altered | PMID 18515860
- T401 phosphorylation: QARAKKQtPPASPSP | process: cell cycle regulation; cell motility, altered | PMID 18515860
- S405 phosphorylation: KKQTPPAsPSPQPIE | process: cell cycle regulation; cell motility, altered | PMID 18515860
- S407 phosphorylation: QTPPASPsPQPIEDR | process: cell cycle regulation; cell motility, altered | PMID 18515860
- S417 phosphorylation: PIEDRPPsSPIYEDA | process: cell cycle regulation; cell motility, altered | PMID 18515860
- S418 phosphorylation: IEDRPPSsPIYEDAA | process: cell cycle regulation; cell motility, altered | PMID 18515860
- Y421 phosphorylation: RPPSSPIyEDAAPFK | function: molecular association, regulation; intracellular localization | process: cell cycle regulation; cell motility, induced; cell motility, altered; cytoskeletal reorganization | protein binding: MTUS2 (disrupted); Arg (induced); VAV2 (induced); Abl (induced); FAK (disrupted); smMLCK (induced); N-WASP (induced) | note: Tyr to Phe mutation of this site prevents FAK-mediated FA turnover | PMID 12408982; 15169891; 17343955; 18515860; 22078467; 22952866; 24891505; 27340123; 27451391; 28885660; 34439396
- Y466 phosphorylation: TYTSEPVyETTEAPG | function: molecular association, regulation; intracellular localization | process: carcinogenesis, induced; cell motility, induced; cell motility, inhibited; cytoskeletal reorganization; signaling pathway regulation | protein binding: MTUS2 (disrupted); Arg (induced); VAV2 (induced); Abl (induced); smMLCK (induced); FAK (disrupted); N-WASP (induced); RAC1 (induced) | note: induces Vav2-Rac1 pathway | PMID 12408982; 15169891; 17343955; 22078467; 22952866; 24891505; 25825709; 27339664; 27340123; 27451391; 28885660; 34439396
- Y475 phosphorylation: TTEAPGHyQAEDDTY | function: molecular association, regulation | process: cell motility, induced | protein binding: FAK (disrupted) | PMID 22078467
- Y482 phosphorylation: YQAEDDTyDGYESDL | function: molecular association, regulation | process: cell motility, induced; cytoskeletal reorganization | protein binding: CBLL1 (induced); MTUS2 (disrupted); VAV2 (induced); FAK (disrupted); smMLCK (induced) | note: Tyr to Phe mutation of this site prevents FAK-mediated FA turnover | PMID 12408982; 17343955; 22078467; 22252131; 22952866; 27451391; 34439396
- Y497 phosphorylation: GITAIALyDYQAAGD | domain SH3_9 | function: molecular association, regulation | protein binding: MTUS2 (disrupted) | note: Y497, Y499, Y541 are major residues for interaction | PMID 27451391
- Y499 phosphorylation: TAIALYDyQAAGDDE | domain SH3_9 | function: molecular association, regulation | protein binding: MTUS2 (disrupted) | note: Y497, Y499, Y541 are major residues for interaction | PMID 27451391
- Y541 phosphorylation: YGLFPANyVELRQ__ | domain SH3_9 | function: molecular association, regulation | protein binding: MTUS2 (disrupted) | note: Y497, Y499, Y541 are major residues for interaction | PMID 27451391

Protein type: Actin-binding; Cytoskeletal; Motility/polarity/chemotaxis
UniProt: Q60598
